MNXR163806: 4alpha-(hydroxymethyl)ergosta-7,24(241)-dien-3beta-ol,ferrocytochrome-b5:oxygen oxidoreductase

Reaction: 4alpha-formyl-ergosta-7,24(24(1))-dien-3beta-ol (MNXM10256) + 2 Ferricytochrome b5 (MNXM726598) + 2 H2O (WATER) = 4alpha-hydroxymethyl-ergosta-7,24(24(1))-dien-3beta-ol (MNXM10263) + 2 Ferrocytochrome b5 (MNXM726616) + O2 (MNXM735438)
Not balanced or not checked.
Compounds:
- 4alpha-formyl-ergosta-7,24(24(1))-dien-3beta-ol (MNXM10256; chebi:142849), C29H46O2, charge 0, SMILES C=C(CC[C@@H](C)[C@H]1CC[C@H]2C3=CC[C@H]4[C@H](C=O)[C@@H](O)CC[C@]4(C)[C@H]3CC[C@]12C)C(C)C
- Ferricytochrome b5 (MNXM726598; keggC:C00996)
- H2O (WATER; mnx:WATER), H2O, charge 0, SMILES [H]O[H]
- 4alpha-hydroxymethyl-ergosta-7,24(24(1))-dien-3beta-ol (MNXM10263; chebi:142848), C29H48O2, charge 0, SMILES C=C(CC[C@@H](C)[C@H]1CC[C@H]2C3=CC[C@H]4[C@H](CO)[C@@H](O)CC[C@]4(C)[C@H]3CC[C@]12C)C(C)C
- Ferrocytochrome b5 (MNXM726616; keggC:C00999)
- O2 (MNXM735438; chebi:15379), O2, charge 0, SMILES O=O
EC numbers: 1.14.18.11 (plant 4alpha-monomethylsterol monooxygenase)

The same reaction in each source database:
- KEGG R12373 (4alpha-(hydroxymethyl)ergosta-7,24(241)-dien-3beta-ol,ferrocytochrome-b5:oxygen oxidoreductase): 4alpha-(Hydroxymethyl)ergosta-7,24(24(1))-dien-3beta-ol + 2 Ferrocytochrome b5 + Oxygen + 2 H+ <=> 4alpha-Formylergosta-7,24(24(1))-dien-3beta-ol + 2 Ferricytochrome b5 + 2 H2O
